# PDZK1
Type: protein
Organism: Homo sapiens
Identifier: Q5T2W1
Protein name: Na(+)/H(+) exchange regulatory cofactor NHE-RF3

Curated causal relations that act on it:
PKA (protein family: PRKACA, PRKACG, PRKACB) up-regulates the activity of PDZK1 by phosphorylation at Ser505 (MAKERAHsTASHSSS).
  Evidence (PMID 16174736; Cricetulus griseus, CHO-K1 cell; done): Metabolic labeling experiments and phosphoamino acid analysis revealed that PDZK1 is phosphorylated at Ser residues within this region. Point-mutation analysis demonstrated that PDZK1 is phosphorylated at Ser-509. Interestingly, a mutant PDZK1, in which Ser-509 was replaced with Ala, lost the ability to up-regulate SR-BI protein.